Complex: INSIG1-RNF139 complex
Species: Homo sapiens
Database: CORUM
Description: INSIG-1 physically interacts with TRC8, and TRC8 enhances ubiquitylation of INSIG-1 in a RING-dependent manner. Polyubiquitylation of TRC8 itself was observed and this increased with added sterols. Reduction of SREBP target gene expression demonstrated that induced TRC8 inhibits these transcription factors. Results suggest that TRC8 is positioned to coordinate lipid homeostasis and protein translation during extended periods of cholesterol limitation.
Functions: protein ubiquitination; negative regulation of translation; lipid homeostasis
Cell line: TRC8-HA-FlPln cells (HEK293)
Purification: anti tag coimmunoprecipitation
Reference: PMID 20068067

Subunits (2):
- INSIG1 (insulin induced gene 1): Insulin-induced gene 1 protein
- RNF139 (ring finger protein 139): E3 ubiquitin-protein ligase RNF139
